MNXR157134: Exchange of Cis-5, 8-Tetradecadienoic Acid

Reaction: 5,8-Tetradecadienoic acid [side 1] = 5,8-Tetradecadienoic acid [side 2]
Mass and charge balanced. Transport between compartments.
Compounds:
- 5,8-Tetradecadienoic acid (MNXM727630; chebi:171772), C14H24O2, charge 0, SMILES CCCCC/C=C/C/C=C/CCCC(=O)O

The same reaction in each source database:
- BiGG EX_tetdeca511ac_e (Exchange of Cis-5, 8-Tetradecadienoic Acid): Cia-5,8, Tetradecadienoic Acid [model boundary] = Cia-5,8, Tetradecadienoic Acid [extracellular]
- BiGG TETDECA511ACtd (Transport of Cis-5, 8-Tetradecadienoic Acid, Diffusion): Cia-5,8, Tetradecadienoic Acid [extracellular] = Cia-5,8, Tetradecadienoic Acid [cytosol]
- VMH TETDECA511ACtd: Cia-5,8, Tetradecadienoic Acid [cytosol] => Cia-5,8, Tetradecadienoic Acid [extracellular]
